Ansuvimab Action Pathway (SMP0126033, PW127607)

Organism: Homo sapiens
Category: Metabolite Pathway / Drug Action

Summary:
Ansuvimab (formerly mAb114) is a monoclonal IgG1 antibody derived from a survivor of the 1995 kikwit EBOV (Ebola virus) outbreak. It is directed against the GP1,2 surface glycoprotein of Zaire ebolavirus .It is used for the treatment of Zaire ebolavirus infection in adult and pediatric patients. This drug has been approved by the FDA in 2020. The DP1,2 glycoproteins of EBOV are involved in the the host cell entry and the subsequent viral espape into the cytoplasm. Usually, those glycoproteins bind to various host receptors (lectins, asialoglycoprotein receptor, TIM1), but with the drug, they are blocked. Ansuvimab binds over a region encompassing both the glycan cap and GP1 core, although the glycan cap isnot important in the binding. Also, studies have shown that the GP1 core is important for the GPCL interaction with NPC1 and thus this drug blocks NPC1-GP interactions (endolysosome escape). The drug protect against the entry of the virus in the host cells. Ansuvimab is available as an intravenous injection.

Compounds and other labels in the diagram:
Glycoprotein; Magnesium; Protein; Ribosome

References:
PMID 29126136, PMID 30686586, PMID 26917593, PMID 31341272, PMID 26917592, PMID 32080199, PMID 30333617